Data on one enzyme class from the literature (BRENDA) (part 2 of 7)
Reaction and mechanism in Mus musculus: L-methionine (R)-sulfoxide + thioredoxin = L-methionine + thioredoxin disulfide + H2O (selenomethionine is essential for MsrB activity) [Bar-Noy 2002]; peptide-L-methionine + thioredoxin disulfide + H2O = peptide-L-methionine (R)-S-oxide + thioredoxin (catalytic mechanism involving residues at positions 95, 41, 97, 77, and 80, molecular modeling, role of selenocysteine- and cysteine residues in catalysis, overview) [Kim 2005]
Natural substrates and products in Mus musculus: L-methionine (R)-sulfoxide + thioredoxin -> L-methionine + thioredoxin disulfide + H2O (MsrB is absolute specific for the R-form, no activity with the S-form, pathway overview) [Kryukov 2002]; enzyme provides protection for the cell against oxidative stress [Kryukov 2002]; L-methionine (R)-sulfoxide + thioredoxin -> L-methionine + thioredoxin disulfide + H2O (together with the enzyme MsrA, EC 1.8.4.11, which is absolutely specific for the S-form substrate, the enzyme can repair methionine-damaged proteins and salvage free methionine under oxidative stress int the living cell) [Bar-Noy 2002]; L-methionine (R)-sulfoxide + thioredoxin -> L-methionine + thioredoxin disulfide + H2O (MsrB is specific for the R-form, enzyme variants with specificities for either free or protein-bound methionine) [Weissbach 2005]; the enzyme protect cells against oxidative damage and plays a role in age-related diseases [Weissbach 2005]; L-methionine (R)-sulfoxide + thioredoxin -> L-methionine + thioredoxin disulfide + H2O (MsrB is specific for the R-form) [Moskovitz 2005a]; recycling of free methionine, enzyme reverses the oxidative damage at methionine protein residues oxidized to methionine sulfoxide being a major cause of aging and age-related diseases, Msr can regulate protein function, be involved in signal transduction, and prevent accumulation of faulty proteins, MsrB has several different physiological repair and regulatory functions, overview, oxidation of 2 essential methionine residues of HIV-2 particles can inactivate the virus and prevent infection of human cells [Moskovitz 2005a]; L-methionine (R)-sulfoxide + thioredoxin => L-methionine + thioredoxin disulfide + H2O (MsrB is specific for the R-form of the substrate) [Stadtman 2002]; protection of the cells against reactive oxidizing species, biological consequences of methionine oxidation, physiological role, overview [Stadtman 2002]; L-methionine-(R)-S-oxide + thioredoxin -> L-methionine + thioredoxin disulfide + H2O [Moskovitz 2005b, Kim 2005]; roles of methionine sulfoxide reductases in antioxidant defense, protein regulation via alternating it between active and inactive form, and survival, MsrB protects cells from the cytotoxic effects of reactive oxygen species, ROS, overview, enzyme involvement in protein repair and associated factors, protein regulation pathway, overview [Moskovitz 2005b]; protein-L-methionine (R)-S-oxide + dithiothreitol -> protein-L-methionine + dithiothreitol disulfide + H2O (Met sulfoxide residues in an Met-rich proteins can be reduced by MsrA and MsrB) [Le 2008]
Natural substrates and products in Mus musculus: L-methionine (R)-sulfoxide + thioredoxin -> L-methionine + thioredoxin disulfide + H2O [Breivik 2008, Aachmann 2010]; L-methionine (R)-sulfoxide + thioredoxin -> L-methionine + thioredoxin disulfide + H2O (MsrB is stereospecific for the R-epimer of methionine sulfoxide) [Dobrovolska 2012]
Substrates and products in Mus musculus: L-methionine (R)-sulfoxide + thioredoxin -> L-methionine + thioredoxin disulfide + H2O (MsrB is absolute specific for the R-form, no activity with the S-form) [Kryukov 2002]; dabsyl-L-methionine (R)-sulfoxide + thioredoxin -> dabsyl-L-methionine + thioredoxin disulfide + H2O (the native MsrB as well as the recombinant modified MsrB show absolute specificity for the R-form of free and protein-bound methionine sulfoxide, no activity with the S-form) [Moskovitz 2002]; L-methionine (R)-sulfoxide + thioredoxin -> L-methionine + thioredoxin disulfide + H2O (the native MsrB as well as the recombinant modified MsrB show absolute specificity for the R-form of free and protein-bound methionine sulfoxide, no activity with the S-form) [Moskovitz 2002, Bar-Noy 2002]; substrate specificity [Bar-Noy 2002]; L-methionine-(R)-S-oxide + thioredoxin -> L-methionine + thioredoxin disulfide + H2O (stereospecific reduction) [Kim 2004, Moskovitz 2005b]; the enzyme utilizes free and protein-bound methionine-(R)-S-oxide as substrate, but prefers the latter, methionine oxidation inactivates the proteins showing equal distribution of S-MetO and R-MetO [Moskovitz 2005b]; L-methionine-(R)-S-oxide + DTT -> L-methionine + thioredoxin disulfide + H2O (isozymes MsrB1, MsrB2, and MsrB3) [Kim 2005]; L-methionine-(R)-S-oxide + thioredoxin -> L-methionine + thioredoxin disulfide + H2O (isozymes MsrB1, MsrB2, and MsrB3) [Kim 2005]; the thioredoxin dependence is different for selenocysteine- and cysteine-containing enzyme, overview [Kim 2005]; dabsyl L-methionine (R)-sulfoxide + thioredoxin -> dabsyl L-methionine + thioredoxin disulfide + H2O (cytosolic human thioredoxin 1, mitochondrial rat thioredoxin 2 lacking a mitochondrial signal peptide or Escherichia coli thioredoxin) [Kim 2008]; dabsyl-L-methionine (R)-sulfoxide + dithiothreitol -> dabsyl-L-methionine + dithiothreitol disulfide + H2O [Kim 2008, Aachmann 2010, Liang 2010, Aachmann 2011]; dabsyl-L-methionine (R)-sulfoxide + thioredoxin -> dabsyl-L-methionine + thioredoxin disulfide + H2O (rTrx2 physically interacts with oxidized MsrB2 through a disulfide bond) [Kim 2008]; dabsyl-L-methionine-(R)-S-oxide + dithiothreitol -> dabsyl-L-methionine + DTT disulfide + H2O [Kim 2008]; dabsyl-L-methionine (R)-sulfoxide + 1,4-dithioerythritol -> dabsyl-L-methionine + 1,4-dithioerythritol disulfide + H2O [Uthus 2010]; dabsyl-L-methionine (R)-sulfoxide + thioredoxin -> dabsyl-L-methionine + thioredoxin disulfide + H2O [Dobrovolska 2012, Aachmann 2011]
Cofactors in Mus musculus: thioredoxin [Kryukov 2002, Moskovitz 2002, Bar-Noy 2002, Weissbach 2005, Moskovitz 2005a, Moskovitz 2005b, Kim 2005, Breivik 2008, Aachmann 2010, Liang 2010, Dobrovolska 2012]; thioredoxin (dependent on) [Stadtman 2002]; dithiothreitol (results in higher activity compared to cofactor thioredoxin) [Kim 2005]
Metals and ions in Mus musculus: selenium (selenoprotein) [Kryukov 2002, Uthus 2010]; Zn2+ (metalloenzyme, content determination) [Kryukov 2002]; the major isozyme of MsrB, MsrB1, is a selenoprotein, selenium affects the expression of MsrB [Moskovitz 2005b]; isozyme MsrB1 contains selenocysteine, while isozymes MsrB2 and MsrB3 contain cysteine residues, the thioredoxin dependence is different for selenocysteine- and cysteine-containing enzyme, overview [Kim 2005]; selenium (selenocysteine-containing) [Kim 2007]; Zinc (zinc-containing enzyme) [Kim 2007]; selenium (selenoprotein. Se status affects Msr (most likely through effects on the selenoprotein MsrB)) [Uthus 2007]; Zinc (marginal Zn deficiency has little effect on Msr in liver and kidney) [Uthus 2007]; Zn2+ (MsrB1 is a zinc-containing protein) [Aachmann 2010]; Zn2+ (contains zinc) [Aachmann 2011]
Inhibitors (-) in Mus musculus: selenium-adequate diet retains MsrB mRNA and protein expression at basal levels [Moskovitz 2005a]; L-methionine sulfone [Aachmann 2010]
KM in Mus musculus: thioredoxin- and DTT-dependent kinetics of wild-type and mutant enzymes, overview [Kim 2005]; 0.31 mM for L-methionine-(R)-S-oxide (recombinant wild-type isozyme MsrB2 expressed in Escherichia coli) [Kim 2005]; 0.5 mM for L-methionine-(R)-S-oxide (recombinant wild-type selenocysteine-containing isozyme MsrB1 expressed in NIH 3T3 cells) [Kim 2005]; 1.3 mM for L-methionine-(R)-S-oxide (recombinant wild-type cysteine-containing isozyme MsrB1 expressed in NIH 3T3 cells) [Kim 2005]; 0.03 mM for dithiothreitol (wild type enzyme, in 50 mM sodium phosphate, pH 7.5, 50 mM NaCl, at 37°C) [Aachmann 2011]; 0.05 mM for dithiothreitol (mutant enzyme C98S, in 50 mM sodium phosphate, pH 7.5, 50 mM NaCl, at 37°C) [Aachmann 2011]; 0.66 mM for thioredoxin (wild type enzyme, in 50 mM sodium phosphate, pH 7.5, 50 mM NaCl, at 37°C) [Aachmann 2011]; 7 mM for thioredoxin (mutant enzyme C98S, in 50 mM sodium phosphate, pH 7.5, 50 mM NaCl, at 37°C) [Aachmann 2011]
kcat in Mus musculus: 0.002 s-1 for L-methionine-(R)-S-oxide (recombinant wild-type cysteine-containing isozyme MsrB1 expressed in NIH 3T3 cells) [Kim 2005]; 0.22 s-1 for L-methionine-(R)-S-oxide (recombinant wild-type selenocysteine-containing isozyme MsrB1 expressed in NIH 3T3 cells) [Kim 2005]; 0.46 s-1 for L-methionine-(R)-S-oxide (recombinant wild-type isozyme MsrB2 expressed in Escherichia coli) [Kim 2005]
Specific activity in Mus musculus: tissue specific activity, activity in tissues of MsrA-deficient mutant mice [Moskovitz 2002]; 0.0007 µmol/min/mg (kidney, substrate L-methionine (R)-sulfoxide) [Moskovitz 2002]; 0.0019 µmol/min/mg (liver, substrate L-methionine (R)-sulfoxide) [Moskovitz 2002]; thioredoxin- and DTT-dependent activities of mutant enzymes, overview [Kim 2005]; 0.000046 µmol/min/mg (purified recombinant wild-type cysteine-containing isozyme MsrB1 expressed in NIH 3T3 cells, substrates are L-methionine-(R)-S-oxide and thioredoxin) [Kim 2005]; 0.002 µmol/min/mg (purified recombinant wild-type cysteine-containing isozyme MsrB1 expressed in NIH 3T3 cells, substrates are L-methionine-(R)-S-oxide and DTT) [Kim 2005]; 0.01 µmol/min/mg (purified recombinant wild-type isozyme MsrB2 expressed in Escherichia coli, substrates are L-methionine-(R)-S-oxide and thioredoxin) [Kim 2005]; 0.045 µmol/min/mg (purified recombinant wild-type selenocysteine-containing isozyme MsrB1 expressed in NIH 3T3 cells, substrates are L-methionine-(R)-S-oxide and thioredoxin) [Kim 2005]; 0.17 µmol/min/mg (purified recombinant wild-type selenocysteine-containing isozyme MsrB1 expressed in NIH 3T3 cells, substrates are L-methionine-(R)-S-oxide and DTT) [Kim 2005]; 0.386 µmol/min/mg (purified recombinant wild-type isozyme MsrB2 expressed in Escherichia coli, substrates are L-methionine-(R)-S-oxide and DTT) [Kim 2005]; 0.106 µmol/min/mg (substrate: cytosolic human thioredoxin 1) [Kim 2008]; 0.128 µmol/min/mg (substrate: mitochondrial rat thioredoxin 2 lacking a mitochondrial signal peptid) [Kim 2008]; 0.142 µmol/min/mg (substrate: Escherichia coli thioredoxin) [Kim 2008]; 0.291 µmol/min/mg (substrate: dithiothreitol) [Kim 2008]; 0.023 µmol/min/mg (in 100 mM sodium phosphate, at 37°C and pH 5.7) [Aachmann 2011]; 0.055 µmol/min/mg (in 100 mM sodium phosphate, at 37°C and pH 6.5) [Aachmann 2011]; 0.074 µmol/min/mg (in 50 mM carbonate-bicarbonate, at 37°C and pH 10.0) [Aachmann 2011]; 0.11 µmol/min/mg (in 100 mM sodium phosphate, at 37°C and pH 7.0) [Aachmann 2011]; 0.119 µmol/min/mg (in 50 mM Tris-HCl, at 37°C and pH 7.6) [Aachmann 2011]; 0.228 µmol/min/mg (in 100 mM sodium phosphate, at 37°C and pH 7.5) [Aachmann 2011]; 0.267 µmol/min/mg (in 50 mM Tris-HCl, at 37°C and pH 8.0) [Aachmann 2011]; 0.272 µmol/min/mg (in 50 mM carbonate-bicarbonate, at 37°C and pH 9.6) [Aachmann 2011]; 0.446 µmol/min/mg (in 50 mM Tris-HCl, at 37°C and pH 8.6) [Aachmann 2011]; 0.462 µmol/min/mg (in 50 mM carbonate-bicarbonate, at 37°C and pH 9.2) [Aachmann 2011]
Specific activity in Mus musculus: 0.484 µmol/min/mg (in 50 mM Tris-HCl, at 37°C and pH 9.0) [Aachmann 2011]
Function in Mus musculus: physiological function (MsrB1 recovers transient receptor potential melastatin type 6 channel activity by reducing the oxidation of Met1755 and can thereby function as a modulator of transient receptor potential melastatin type 6 during oxidative stress) [Cao 2010]; physiological function (oxidative stress can lead to oxidation of methionine residues, which are repaired by MsrB1) [Liang 2010]
Localisation in Mus musculus: cytosol (Sel-X, a MsrB enzyme variant) [Weissbach 2005]; mitochondrion (Sel-X, a MsrB enzyme variant) [Weissbach 2005]; endoplasmic reticulum (specific isozyme MsrB3) [Kim 2004]; subcellular localization analysis, no localization of MsrB3 in the mitochondria [Kim 2004]; cytosol (isozyme MsrB1) [Moskovitz 2005b]; endoplasmic reticulum (isozyme MsrB3) [Moskovitz 2005b]; mitochondrion (isozymes MsrB2 and MsrB3) [Moskovitz 2005b]; subcellular targeting is determined by alternative splicing [Moskovitz 2005b]; nucleus (isozyme MsrB1) [Moskovitz 2005b]; endoplasmic reticulum (MsrB3 has consecutive endoplasmic reticulum and mitochondrial targeting signals at the N-terminus. This protein is targeted to the endoplasmic reticulum, and the function of the mitochondrial signal appears to be masked by the endoplasmic reticulum signal peptide) [Kim 2007]; mitochondrion [Breivik 2008, Uthus 2010, Aachmann 2011]; cytosol [Liang 2010]; nucleus [Liang 2010]
Source tissue in Mus musculus: brain [Moskovitz 2002, Moskovitz 2005a, Moskovitz 2005b, Cao 2010, Liang 2010]; cerebellum [Moskovitz 2002]; kidney [Moskovitz 2002, Moskovitz 2005a, Liang 2010]; liver (highest activity) [Moskovitz 2002]; liver [Bar-Noy 2002, Moskovitz 2005a, Uthus 2010, Cao 2010]; lung [Moskovitz 2005a, Cao 2010]; brain (Msr activity is significantly reduced by Se deficiency) [Uthus 2007]; kidney (marginal Zn deficiency has little effect on Msr in liver and kidney. Msr activity is significantly reduced by Se deficiency) [Uthus 2007]; liver (marginal Zn deficiency has little effect on Msr in liver and kidney. Msr activity is significantly reduced by Se deficiency) [Uthus 2007]; bone [Cao 2010]; colon [Cao 2010]; duodenum [Cao 2010]; heart [Cao 2010, Liang 2010]; ileum [Cao 2010]; jejunum [Cao 2010]; kidney (MsrB1 is present in the renal Mg2+-transporting distal convoluted tubules) [Cao 2010]; muscle [Cao 2010]; spleen [Cao 2010]; liver (highest expression) [Liang 2010]
Variants in Mus musculus: construction of a non-selenomethionine mutant of MsrB by site-directed mutagenesis, exchange of the selenomethionine by Cys, Ala, or Ser, the Cys-enzyme shows reduced activity, the Ser- and Ala-enzymes are inactive, substrate specificity, overview [Bar-Noy 2002]; construction of MsrB null mutant and of overexpressing strains, phenotypes, overview [Moskovitz 2005b]; E81V (site-directed mutagenesis, mutation in the selenocysteine-containing or the cysteine-containing isozyme MsrB1, both mutants show reduced activity with either cofactor thioredoxin and DTT compared to wild-type MsrB1s) [Kim 2005]; F97N (site-directed mutagenesis, mutation in the selenocysteine-containing or the cysteine-containing isozyme MsrB1, both mutants show altered activity and kinetics compared to wild-type MsrB1s) [Kim 2005]; G77H (site-directed mutagenesis, mutation in the selenocysteine-containing or the cysteine-containing isozyme MsrB1, the selenocysteine-containing mutant shows reduced activity with either cofactor thioredoxin and DTT compared to wild-type selenocysteine MsrB1, while the cysteine-containing mutant shows activity and kinetics similar to the wild-type cysteine MsrB1) [Kim 2005]; G77H/E81V/F97N (site-directed mutagenesis, mutation in the selenocysteine-containing or the cysteine-containing isozyme MsrB1, both mutants show altered activity and kinetics compared to wild-type MsrB1s) [Kim 2005]; G77H/F97N (site-directed mutagenesis, mutation in the selenocysteine-containing or the cysteine-containing isozyme MsrB1, both mutants show altered activity and kinetics compared to wild-type MsrB1s) [Kim 2005]; H77G (site-directed mutagenesis, mutation of isozyme MsrB2 leads to highly reduced activity with either cofactor thioredoxin and DTT compared to wild-type MsrB2) [Kim 2005]; H77G/N97F (site-directed mutagenesis, mutation of isozyme MsrB2, inactive mutant) [Kim 2005]; H77G/V81E/N97F (site-directed mutagenesis, mutation of isozyme MsrB2, inactive mutant) [Kim 2005]; substitution of Cys residues abolish the enzyme's activity with thioredoxin and increase the DTT-dependent activity, overview [Kim 2005]; N97F (site-directed mutagenesis, mutation of isozyme MsrB2, the mutant is inactive with cofactor thioredoxin and shows highly reduced activity with cofactor DTT compared to wild-type MsrB2) [Kim 2005]; N97Y (site-directed mutagenesis, mutation of isozyme MsrB2, the mutant is inactive with cofactor thioredoxin and shows highly reduced activity with cofactor DTT compared to wild-type MsrB2) [Kim 2005]
Variants in Mus musculus: V81E (site-directed mutagenesis, mutation of isozyme MsrB2 leads to reduced activity with either cofactor thioredoxin and DTT compared to wild-type MsrB2) [Kim 2005]; U95C (the mutant has a significantly decreased activity) [Aachmann 2010]; C98S (the mutant show increased Km values with dithiothreitol (1.7fold) and thioredoxin (6fold) compared to the wild type enzyme) [Aachmann 2011]
Subunits in Mus musculus: x * 13000, native wild-type MsrB, SDS-PAGE [Bar-Noy 2002]
Molecular weight in Mus musculus: 13000 Da (x * 13000, native wild-type MsrB, SDS-PAGE) [Bar-Noy 2002]; 5000 Da (MsrB1 occurs in two protein forms that migrate as 14000 and 5000 Da proteins, SDS-PAGE) [Liang 2010]; 14000 Da (MsrB1 occurs in two protein forms that migrate as 14000 and 5000 Da proteins, SDS-PAGE) [Liang 2010]
pH optimum in Mus musculus: 7.4 (assay at) [Moskovitz 2002, Bar-Noy 2002]; 9 [Aachmann 2011]
Temperature optimum in Mus musculus: 37 °C (assay at) [Moskovitz 2002, Bar-Noy 2002]
Cloning in Mus musculus: overexpression of wild-type and mutant enzymes in Escherichia coli strain BL21(DE3) [Kryukov 2002]; gene msrB with the codon for selenomehinonine is exchanged for methionine, overexpression in Escherichia coli [Moskovitz 2002]; overexpression of wild-type and mutants in Escherichia coli, expression as N- or C-terminally 6His-tagged protein lowers the recombinant expression level to 3% of total enzyme expressed, labeling of expressed wild-type with 75SeMet [Bar-Noy 2002]; endoplasmic reticulum isozyme MsrB3, DNA and amino acid sequence determination and analysis, expression of different constructs of GFP-tagged MsrB3 in monkey kidney CV-1 cells or in mouse fibroblast NIH 3T3 cells [Kim 2004]; expression of wild-type and mutant isozymes MsrB1 and MsrB2 in Escherichia coli strain BL21(DE3) and in NIH-3T3 cells [Kim 2005]; MsrB2DELTAS containing one extra amino acid in N-terminal (Met) and a C-terminal His-tag is expressed in Escherichia coli [Breivik 2008]; co-expressed with transient receptor potential melastatin type 6 in HEK-293 cells [Cao 2010]; expressed in Escherichia coli BL21(DE3) and in HEK-293 cells [Liang 2010]; expressed in Escherichia coli ER2566 cells [Dobrovolska 2012]
Purification in Mus musculus: recombinant wild-type and mutant enzymes from Escherichia coli strain BL21(DE3) by heparin affinity chromatography [Kryukov 2002]; partial purification of native MsrB from liver, recombinant modified MsrB from Escherichia coli [Moskovitz 2002]; recombinant C-terminally His-tagged wild-type and mutant MsrB to homogeneity [Bar-Noy 2002]; recombinant wild-type and mutant isozymes MsrB1 and MsrB2 from Escherichia coli strain BL21(DE3) and NIH-3T3 cells [Kim 2005]; Talon Co2+ affinity resin column chromatography [Liang 2010]; Ni-NTA column chromatography, and gel filtration [Dobrovolska 2012]
Natural substrates and products in Arabidopsis thaliana: L-methionine (R)-sulfoxide + thioredoxin -> L-methionine + thioredoxin disulfide + H2O (MsrB is specific for the R-form) [Moskovitz 2005a]; recycling of free methionine, enzyme reverses the oxidative damage at methionine protein residues oxidized to methionine sulfoxide being a major cause of aging and age-related diseases, Msr can regulate protein function, be involved in signal transduction, and prevent accumulation of faulty proteins [Moskovitz 2005a]; Hsp21 L-methionine S-oxide + dithiothreitol -> Hsp21 L-methionine + dithiothreitol S-oxide (chloroplast-localized small heat shock protein, repair function for heat shock protein Hsp21 by restoring the structure, which is crucial for cellular resistance to oxidative stress, the enzyme can protect the chaperone-like activity of Hsp21) [Gustavsson 2002]; enzyme has regulatory function in the plant cell [Gustavsson 2002]; L-methionine-(R)-S-oxide + thioredoxin -> L-methionine + thioredoxin disulfide + H2O (substrate in vivo is e.g. the small heat shock protein Hsp-21 which loses its chaperone-like activity upon methionine oxidation) [Moskovitz 2005b]; roles of methionine sulfoxide reductases in antioxidant defense, protein regulation via alternating it between active and inactive form, and survival, MsrB protects cells from the cytotoxic effects of reactive oxygen species, ROS, overview [Moskovitz 2005b]; L-methionine-(R)-S-oxide + thioredoxin -> L-methionine + thioredoxin disulfide + H2O (absolute stereospecific reduction) [Vieira Dos Santos 2005]; MsrB3 plays an important role in cold tolerance by eliminating methionine sulfoxide and reactive oxygen species that accumulate at the endoplasmic reticulum during cold acclimation [Kwon 2007]; L-methionine (R)-sulfoxide + thioredoxin -> L-methionine + thioredoxin disulfide + H2O [Li 2012]
Substrates and products in Arabidopsis thaliana: Hsp21 L-methionine S-oxide + dithiothreitol -> Hsp21 L-methionine + dithiothreitol S-oxide (Hsp21 contains 6 methionine residues at positions 49, 52, 55, 59, 62, and 67, about half of the residues are reduced by the enzyme probably due to its stereospecificity) [Gustavsson 2002]; L-methionine-(R)-S-oxide + thioredoxin -> L-methionine + thioredoxin disulfide + H2O (stereospecific reduction) [Moskovitz 2005b]; the enzyme utilizes free and protein-bound methionine-(R)-S-oxide as substrate, but prefers the latter, methionine oxidation inactivates the proteins showing equal distribution of S-MetO and R-MetO [Moskovitz 2005b]; L-methionine-(R)-S-oxide + dithioerythritol -> L-methionine + dithioerythritol disulfide + H2O (absolute stereospecific reduction, MsrB1 and MsrB2) [Vieira Dos Santos 2005]; L-methionine-(R)-S-oxide + thioredoxin -> L-methionine + thioredoxin disulfide + H2O (absolute stereospecific reduction, isozyme MsrB2, no activity with isozyme MsrB1) [Vieira Dos Santos 2005]; substrate specificity, overview, isozyme MsrB1 is not able to reduce free L-methionine-(R)-S-oxide or N-acetyl-L-methionine-(R)-S-oxide, while isozyme MsrB2 prefers protein-bound substrates such as N-acetyl-L-methionine (R)-S-oxide, overview [Vieira Dos Santos 2005]; N-acetyl-L-methionine-(R)-S-oxide + thioredoxin -> N-acetyl-L-methionine + thioredoxin disulfide + H2O (protein-bound substrate, preferred substrate of isozyme MsrB2) [Vieira Dos Santos 2005]; dabsyl-L-methionine (R)-sulfoxide + glutaredoxin C4 -> ? [Tarrago 2009]; dabsyl-L-methionine (R)-sulfoxide + glutaredoxin S12 -> ? [Tarrago 2009]; dabsyl-L-methionine (R)-sulfoxide + thioredoxin -> dabsyl-L-methionine + thioredoxin disulfide + H2O [Tarrago 2009]; dabsyl-L-methionine (R)-sulfoxide + thioredoxin h1 -> ? [Tarrago 2009]; L-methionine (R)-sulfoxide + thioredoxin -> L-methionine + thioredoxin disulfide + H2O [Tarrago 2009, Laugier 2010]; oxidized chloroplast signal particle protein 43 + ? -> reduced chloroplast signal particle protein 43 + ? [Laugier 2010]; oxidized chloroplast signal particle protein 54 + ? -> reduced chloroplast signal particle protein 54 + ? [Laugier 2010]; the CDSP32 thioredoxin forms a heterodimeric complex with MSRB1 through its catalytic cysteine, Cys219, via reduction of the sulfenic acid formed on MSRB1 catalytic Cys after MetSO reduction [Tarrago 2010]
Cofactors in Arabidopsis thaliana: thioredoxin [Moskovitz 2005a, Moskovitz 2005b, Tarrago 2009, Laugier 2010, Tarrago 2010, Li 2012]; dithiothreitol (absolutely dependent on in vitro and in vivo with substrate Hsp21) [Gustavsson 2002]; dithioerythritol (DTE) [Vieira Dos Santos 2005]; thioredoxin (isozyme MsrB2, no activity with isozyme MsrB1) [Vieira Dos Santos 2005]
Metals and ions in Arabidopsis thaliana: the major isozyme of MsrB, MsrB1, is a selenoprotein, selenium affects the expression of MsrB [Moskovitz 2005b]
Activators (+) in Arabidopsis thaliana: expression of MsrB is induced by dehydration and H2O2 [Moskovitz 2005a]; heat shock, dehydration, and reactive oxygen species like H2O2 induce the expression of MsrB [Moskovitz 2005b]
KM in Arabidopsis thaliana: 0.054 mM for L-methionine-(R)-S-oxide (recombinant isozyme MsrB2, with dithioerythritol) [Vieira Dos Santos 2005]; 0.079 mM for L-methionine-(R)-S-oxide (recombinant isozyme MsrB1, with dithioerythritol) [Vieira Dos Santos 2005]; 0.0068 mM for glutaredoxin C4 (isoform MSRB1 wild type enzyme) [Tarrago 2009]
kcat in Arabidopsis thaliana: 0.02 s-1 for L-methionine-(R)-S-oxide (recombinant isozyme MsrB2, with dithioerythritol) [Vieira Dos Santos 2005]; 0.07 s-1 for L-methionine-(R)-S-oxide (recombinant isozyme MsrB1, with dithioerythritol) [Vieira Dos Santos 2005]; 0.002 s-1 for dabsyl-L-methionine (R)-sulfoxide (isoform MSRB1 wild type enzyme, in the presence of 20 mMTris(2-carboxyethyl) phosphine hydrochloride) [Tarrago 2009]; 0.005 s-1 for dabsyl-L-methionine (R)-sulfoxide (isoform MSRB1 mutant T132C, in the presence of 20 mM dithioerythritol) [Tarrago 2009]; 0.012 s-1 for dabsyl-L-methionine (R)-sulfoxide (isoform MSRB1 mutant T132A, in the presence of 20 mM dithioerythritol) [Tarrago 2009]; 0.014 s-1 for dabsyl-L-methionine (R)-sulfoxide (isoform MSRB2 wild type enzyme, in the presence of 20 mMTris(2-carboxyethyl) phosphine hydrochloride) [Tarrago 2009]; 0.02 s-1 for glutaredoxin C4 (isoform MSRB2 wild type enzyme) [Tarrago 2009]; 0.028 s-1 for dabsyl-L-methionine (R)-sulfoxide (isoform MSRB2 wild type enzyme, in the presence of 20 mM dithioerythritol) [Tarrago 2009]; 0.03 s-1 for glutaredoxin S12 (isoform MSRB2 wild type enzyme) [Tarrago 2009]; 0.047 s-1 for dabsyl-L-methionine (R)-sulfoxide (isoform MSRB1 mutant C116S, in the presence of 20 mM dithioerythritol) [Tarrago 2009]; 0.064 s-1 for dabsyl-L-methionine (R)-sulfoxide (isoform MSRB2 mutant C134T, in the presence of 20 mM dithioerythritol) [Tarrago 2009]; 0.075 s-1 for dabsyl-L-methionine (R)-sulfoxide (isoform MSRB1 wild type enzyme, in the presence of 20 mM dithioerythritol) [Tarrago 2009]; 0.3 s-1 for glutaredoxin C4 (isoform MSRB2 mutant enzyme C134T) [Tarrago 2009]; 0.31 s-1 for glutaredoxin S12 (isoform MSRB1 mutant enzyme T132A) [Tarrago 2009]; 0.34 s-1 for glutaredoxin C4 (isoform MSRB1 mutant enzyme C116S) [Tarrago 2009]; 0.36 s-1 for glutaredoxin S12 (isoform MSRB2 mutant enzyme C134T) [Tarrago 2009]; 0.37 s-1 for glutaredoxin C4 (isoform MSRB1 mutant enzyme T132A) [Tarrago 2009]; 0.48 s-1 for glutaredoxin C4 (isoform MSRB1 wild type enzyme) [Tarrago 2009]; 0.5 s-1 for glutaredoxin S12 (isoform MSRB1 mutant enzyme C116S) [Tarrago 2009]; 0.58 s-1 for glutaredoxin S12 (isoform MSRB1 wild type enzyme) [Tarrago 2009]; 1.28 s-1 for thioredoxin h1 (isoform MSRB2 wild type enzyme) [Tarrago 2009]
kcat/KM in Arabidopsis thaliana: 73.4 mM-1 s-1 for glutaredoxin C4 (isoform MSRB1 wild type enzyme) [Tarrago 2009]
Function in Arabidopsis thaliana: malfunction (the concomitant absence of both protein isoforms MSRB1 and MSRB2 results in a reduced growth for plants cultivated under high light or low temperature, double mutant lines restored for MSRB2 expression display no phenotype, the absence of plastidial MSRBs is associated with an increased chlorophyll a/b ratio, a reduced content of Lhca1 and Lhcb1 proteins, and an impaired photosynthetic performance) [Laugier 2010]; malfunction (cytosolic MsrB7 and MsrB8 knockdown lines are sensitive to oxidative stress) [Li 2012]; physiological function (isoforms MsrB7 and MsrB8 play an important role in defense against oxidative stress. Transgenic plants overexpressing MsrB7 or MsrB8 are viable and survive after methyl viologen and H2O2 treatment. Arabidopsis plants overexpressing isoforms MsrB7/B8 have shorter roots) [Li 2012]; metabolism (reactive oxygen species (ROS) oxidize methionine to methionine sulfoxide (MetSO) and thereby inactivate proteins. Methionine sulfoxide reductase (MSR) enzyme converts MetSO back to the reduced form and thereby detoxifies the effect of ROS) [Roy 2017]; physiological function (methionine sulfoxide reductase B8 influences stress-induced cell death and effector-triggered immunity) [Roy 2017]
Expression in Arabidopsis thaliana: up-regulated (isoforms MsrB7 and MsrB8 are induced by oxidative stress) [Li 2012]
Localisation in Arabidopsis thaliana: chloroplast (plastidic isozyme pPMSR) [Gustavsson 2002]; intracellular [Moskovitz 2005b]; chloroplast (plastidic isozymes MsrB1 and MsrB2, analysis of subcellular localization) [Vieira Dos Santos 2005]; endoplasmic reticulum (MsrB3 plays an important role in cold tolerance by eliminating methionine sulfoxide and reactive oxygen species that accumulate at the endoplasmic reticulum during cold acclimation) [Kwon 2007]; plastid [Tarrago 2009, Laugier 2010, Tarrago 2010]; cytosol [Li 2012]

Enzyme: EC 1.8.4.12: peptide-methionine (R)-S-oxide reductase.
Protein in Mus musculus: studied in [Kryukov 2002, Moskovitz 2005a, Stadtman 2002, Uthus 2007, Uthus 2010, Cao 2010, Liang 2010]; MsrB is a selenoprotein [Moskovitz 2002, Weissbach 2005]; selenomethionine-containing enzyme MsrB [Bar-Noy 2002]; Msrb3 (Q8BU85) (isozyme MsrB3) [Kim 2004]; isozymes MsrB1-3 [Moskovitz 2005b]; isozymes MsrB1, MsrB2, and MsrB3 [Kim 2005]; Msrb2 (Q78J03) (Msrb2 (Q78J03): overexpressed in Escherichia coli BL21) [Kim 2008]; Msrb3 (Q8BU85) [Kim 2007]; Msrb2 (Q78J03) [Le 2008, Breivik 2008, Aachmann 2011]; Msrb1 (Q9JLC3) [Aachmann 2010, Dobrovolska 2012]
Names used in Mus musculus: methionine-R-sulfoxide reductase [Kryukov 2002, Kim 2004]; selenoprotein R [Kryukov 2002]; SelR [Kryukov 2002]; methionine sulfoxide reductase [Moskovitz 2002, Weissbach 2005, Moskovitz 2005a, Stadtman 2002]; MsrB [Moskovitz 2002, Bar-Noy 2002, Weissbach 2005, Moskovitz 2005a, Stadtman 2002, Kim 2004, Moskovitz 2005b, Kim 2005, Uthus 2007, Uthus 2010]; methionine sulfoxide reductase B [Bar-Noy 2002, Moskovitz 2005b, Kim 2005, Uthus 2010]; Sel-X [Weissbach 2005]; the enzyme belongs to the Msr family of enzymes [Moskovitz 2005b]; cysteine-containing methionine-R-sulfoxide reductase [Kim 2005]; selenocysteine-containing methionine-R-sulfoxide reductase [Kim 2005]; methionine sulfoxide reductases B [Kim 2008]; possibly EC 1.8.4.B3 [Kim 2008]; MsrB2 [Kim 2008, Le 2008, Breivik 2008, Aachmann 2011]; MsrB3 [Kim 2007]; methionine-R-sulfoxide reductase B2 [Breivik 2008]; methionine sulfoxide reductase B1 [Cao 2010, Aachmann 2010, Liang 2010, Dobrovolska 2012]; MSRB1 [Cao 2010, Aachmann 2010, Dobrovolska 2012]; MSRB1 (previously known as SelR or SelX) [Liang 2010]; methionine sulfoxide reductase B2 [Aachmann 2011]
Protein in Arabidopsis thaliana: studied in [Moskovitz 2005a, Tarrago 2009, Laugier 2010, Tarrago 2010]; 5 genes, including 1 plastidic isozyme [Gustavsson 2002]; isozymes MsrB1-3 [Moskovitz 2005b]; plastidic isozymes MsrB1 and MsrB2 [Vieira Dos Santos 2005]; ecotype Columbia [Kwon 2007, Li 2012]; MSRB8 (O49707) [Roy 2017]

References:
[Kryukov 2002] Kryukov, G.V.; Kumar, R.A.; Koc, A.; Sun, Z.; Gladyshev, V.N. Selenoprotein R is a zinc-containing stereo-specific methionine sulfoxide reductase (2002), Proc. Natl. Acad. Sci. USA, 99, 4245-4250.
[Moskovitz 2002] Moskovitz, J.; Singh, V.K.; Requena, J.; Wilkinson, B.J.; Jayaswal, R.K.; Stadtman, E.R. Purification and characterization of methionine sulfoxide reductases from mouse and Staphylococcus aureus and their substrate stereospecificity (2002), Biochem. Biophys. Res. Commun., 290, 62-65.
[Bar-Noy 2002] Bar-Noy, S.; Moskovitz, J. Mouse methionine sulfoxide reductase B: effect of selenocysteine incorporation on its activity and expression of the seleno-containing enzyme in bacterial and mammalian cells (2002), Biochem. Biophys. Res. Commun., 297, 956-961.
[Weissbach 2005] Weissbach, H.; Resnick, L.; Brot, N. Methionine sulfoxide reductases: history and cellular role in protecting against oxidative damage (2005), Biochim. Biophys. Acta, 1703, 203-212.
[Moskovitz 2005a] Moskovitz, J. Methionine sulfoxide reductases: ubiquitous enzymes involved in antioxidant defense, protein regulation, and prevention of aging-associated diseases (2005), Biochim. Biophys. Acta, 1703, 213-219.
[Stadtman 2002] Stadtman, E.R.; Moskovitz, J.; Berlett, B.S.; Levine, R.L. Cyclic axidation and reduction of protein methionine residues is an important antioxidant mechanism (2002), Mol. Cell. Biochem., 2347235, 3-9.
[Gustavsson 2002] Gustavsson, N.; Kokke, B.P.; Harndahl, U.; Silow, M.; Bechtold, U.; Poghosyan, Z.; Murphy, D.; Boelens, W.C.; Sundby, C. A peptide methionine sulfoxide reductase highly expressed in photosynthetic tissue in Arabidopsis thaliana can protect the chaperone-like activity of a chloroplast-localized small heat shock protein (2002), Plant J., 29, 545-553.
[Kim 2004] Kim, H.Y.; Gladyshev, V.N. Characterization of mouse endoplasmic reticulum methionine-R-sulfoxide reductase (2004), Biochem. Biophys. Res. Commun., 320, 1277-1283.
[Moskovitz 2005b] Moskovitz, J. Roles of methionine suldfoxide reductases in antioxidant defense, protein regulation and survival (2005), Curr. Pharm. Des., 11, 1451-1457.
[Vieira Dos Santos 2005] Vieira Dos Santos, C.; Cuine, S.; Rouhier, N.; Rey, P. The Arabidopsis plastidic methionine sulfoxide reductase B proteins. Sequence and activity characteristics, comparison of the expression with plastidic methionine sulfoxide reductase A, and induction by photooxidative stress (2005), Plant Physiol., 138, 909-922.
[Kim 2005] Kim, H.Y.; Gladyshev, V.N. Different catalytic mechanisms in mammalian selenocysteine- and cysteine-containing methionine-R-sulfoxide reductases (2005), PLoS Biol., 3, 2080-2089.
[Kim 2008] Kim, H.Y.; Kim, J.R. Thioredoxin as a reducing agent for mammalian methionine sulfoxide reductases B lacking resolving cysteine (2008), Biochem. Biophys. Res. Commun., 371, 490-494.
[Kim 2007] Kim, H.Y.; Gladyshev, V.N. Methionine sulfoxide reductases: selenoprotein forms and roles in antioxidant protein repair in mammals (2007), Biochem. J., 407, 321-329.
[Le 2008] Le, D.T.; Liang, X.; Fomenko, D.E.; Raza, A.S.; Chong, C.K.; Carlson, B.A.; Hatfield, D.L.; Gladyshev, V.N. Analysis of methionine/selenomethionine oxidation and methionine sulfoxide reductase function using methionine-rich proteins and antibodies against their oxidized forms (2008), Biochemistry, 47, 6685-6694.
[Uthus 2007] Uthus, E.O.; Moskovitz, J. Specific activity of methionine sulfoxide reductase in CD-1 mice is significantly affected by dietary selenium but not zinc (2007), Biol. Trace Elem. Res., 115, 265-276.
[Kwon 2007] Kwon, S.J.; Kwon, S.I.; Bae, M.S.; Cho, E.J.; Park, O.K. Role of the methionine sulfoxide reductase MsrB3 in cold acclimation in Arabidopsis (2007), Plant Cell Physiol., 48, 1713-1723.
[Breivik 2008] Breivik, A.S.; Aachmann, F.L.; Sal, L.S.; Kim, H.Y.; Del Conte, R.; del Conte, R.; Gladyshev, V.N.; Dikiy, A. 1H, 15N and 13C NMR assignments of mouse methionine sulfoxide reductase B2 (2008), Biomol. NMR Assign., 2, 199-201.
[Tarrago 2009] Tarrago, L.; Laugier, E.; Zaffagnini, M.; Marchand, C.; Le Marechal, P.; Rouhier, N.; Lemaire, S.D.; Rey, P. Regeneration mechanisms of Arabidopsis thaliana methionine sulfoxide reductases B by glutaredoxins and thioredoxins (2009), J. Biol. Chem., 284, 18963-18971.
[Laugier 2010] Laugier, E.; Tarrago, L.; Santos, C.V.; Eymery, F.; Havaux, M.; Rey, P. Arabidopsis thaliana plastidial methionine sulfoxide reductases B, MSRBs, account for most leaf peptide MSR activity and are essential for growth under environmental constraints through a role in the preservation of photosystem antennae (2010), Plant J., 61, 271-282.
[Uthus 2010] Uthus, E.O. Determination of the specific activities of methionine sulfoxide reductase A and B by capillary electrophoresis (2010), Anal. Biochem., 401, 68-73.
[Tarrago 2010] Tarrago, L.; Laugier, E.; Zaffagnini, M.; Marchand, C.H.; Le Marechal, P.; Lemaire, S.D.; Rey, P. Plant thioredoxin CDSP32 regenerates 1-Cys methionine sulfoxide reductase B activity through the direct reduction of sulfenic acid (2010), J. Biol. Chem., 285, 14964-14972.
[Cao 2010] Cao, G.; Lee, K.P.; van der Wijst, J.; de Graaf, M.; van der Kemp, A.; Bindels, R.J.; Hoenderop, J.G. Methionine sulfoxide reductase B1 (MsrB1) recovers TRPM6 channel activity during oxidative stress (2010), J. Biol. Chem., 285, 26081-26087.
[Aachmann 2010] Aachmann, F.L.; Sal, L.S.; Kim, H.Y.; Marino, S.M.; Gladyshev, V.N.; Dikiy, A. Insights into function, catalytic mechanism, and fold evolution of selenoprotein methionine sulfoxide reductase B1 through structural analysis (2010), J. Biol. Chem., 285, 33315-33323.
[Liang 2010] Liang, X.; Fomenko, D.E.; Hua, D.; Kaya, A.; Gladyshev, V.N. Diversity of protein and mRNA forms of mammalian methionine sulfoxide reductase B1 due to intronization and protein processing (2010), PLoS ONE, 5, e11497.
[Dobrovolska 2012] Dobrovolska, O.; Rychkov, G.; Shumilina, E.; Nerinovski, K.; Schmidt, A.; Shabalin, K.; Yakimov, A.; Dikiy, A. Structural insights into interaction between mammalian methionine sulfoxide reductase B1 and thioredoxin (2012), J. Biomed. Biotechnol., 2012, 586539.
[Li 2012] Li, C.W.; Lee, S.H.; Chieh, P.S.; Lin, C.S.; Wang, Y.C.; Chan, M.T. Arabidopsis root-abundant cytosolic methionine sulfoxide reductase B genes MsrB7 and MsrB8 are involved in tolerance to oxidative stress (2012), Plant Cell Physiol., 53, 1707-1719.
[Aachmann 2011] Aachmann, F.L.; Kwak, G.H.; Del Conte, R.; Kim, H.Y.; Gladyshev, V.N.; Dikiy, A. Structural and biochemical analysis of mammalian methionine sulfoxide reductase B2 (2011), Proteins, 79, 3123-3131.
[Roy 2017] Roy, S.; Nandi, A. Arabidopsis thaliana methionine sulfoxide reductase B8 influences stress-induced cell death and effector-triggered immunity (2017), Plant Mol. Biol., 93, 109-120 .